Sulfolipid-1 biosynthesis: steps and enzymes across species

Class: Glycolipid metabolism. Curated in 3 organisms.

Members:
- Phthioceranic/hydroxyphthioceranic acid synthase (EC 2.3.1.287), 3 proteins: hexadecanoyl-[(hydroxy)phthioceranic acid synthase] + 7 (S)-methylmalonyl-CoA + 14 NADPH + 21 H(+) = C37-phthioceranyl-[(hydroxy)phthioceranic acid synthase] + 7 CO2 + 14 NADP(+) + 7 CoA + 7 H2O; hexadecanoyl-[(hydroxy)phthioceranic acid synthase] + 8 (S)-methylmalonyl-CoA + 16 NADPH + 24 H(+) = C40-phthioceranyl-[(hydroxy)phthioceranic acid synthase] + 8 CO2 + 16 NADP(+) + 8 CoA + 8 H2O
